Automatic matches of the figure's words to Homo sapiens gene names (unchecked): IL6, TLR1, TLR2, RAC1, TLR6, MYD88, TIRAP, NFKBIA, FADD, LBP, CD40, TAB1, TAB2, IRAK4, IRAK1, MYC, UNK, TLR5, CTSK, STAT1, TRAF6, TRA
Automatic matches of the figure's words to Mus musculus gene names (unchecked): Il6, Tlr1, Tlr2, Rac1, Tlr6, Myd88, Tirap, Nfkbia, Fadd, Lbp, Cd40, Tab1, Tab2, Irak4, Irak1, Myc, Unk, Tlr5, tp, Tlr8, Tlr7, Ctsk, Tlr9, Ifna, Tlr3, Stat1, Traf6, Tal, Tbk1, 1S

Caption: An overview of the Toll-like receptor signaling pathway in lumpfish (a) The molecules in the TLR signaling pathway identified in lumpfish are shown with red boxes, those that are not yet identified are shown in grey. The figure is modified from KEGG map04620. (b) Differential gene expression analyses of members of the TLR pathway 6 hrs and 24 hrs post exposure (hpe). Only those that are statistically significant regulated (p-value < 0.05) are shown. The color gradient represents highly upregulated (dark brown) to highly downregulated (dark blue) genes. The exact values are given for each gene. The genes are sorted by fold regulation at 24 hpe.
Paper: Transcriptome-wide mapping of signaling pathways and early immune responses in lumpfish leukocytes upon in vitro bacterial exposure. Håvard Ø. Eggestøl, et al. Sci Rep. 2018;8:5261. PMC5869700, F6
Pathway figure: Toll-like receptor signaling pathway
